PDGFRA amplification
KEGG variant 5156v1, Homo sapiens
Type: Gain of function
Gene: PDGFRA  platelet-derived growth factor receptor alpha isoform 1 precursor

Networks
* ERK signaling (cancer) (nt06210)
* PI3K signaling (cancer) (nt06214)
* Calcium signaling (cancer) (nt06220)
* Glioma (nt06273)
* MAPK signaling (nt06526)
* Calcium signaling (nt06528)
* PI3K signaling (nt06530)

Diseases
* Non-small cell lung cancer (H00014)
* Glioma (H00042)

References
* Fleming TP et al. Amplification and/or overexpression of platelet-derived growth factor receptors and epidermal growth factor receptor in human glial tumors. Cancer Res 52:4550-3 (1992) PMID:1322795
